Set: MOROHASHI_META-ANALYSIS_GL3DM_24H_UP
Species: Arabidopsis thaliana
Database: PlantGSEA
Description: Up-regulated genes from meta-analysis (q<0.05) by GL3 DM 24hrs (Table S 2 PubmedID:19247443)

Position-dependent cell fate determination and pattern formation are unique aspects of the development of plant structures. The establishment of single-celled leaf hairs (trichomes) from pluripotent epidermal (protodermal) cells in Arabidopsis provides a powerful system to determine the gene regulatory networks involved in cell fate determination. To obtain a holistic view of the regulatory events associated with the differentiation of Arabidopsis epidermal cells into trichomes, we combined expression and genome-wide location analyses (ChIP-chip) on the trichome developmental selectors GLABRA3 (GL3) and GLABRA1 (GL1), encoding basic helix-loop-helix (bHLH) and MYB transcription factors, respectively. Meta-analysis was used to integrate genome-wide expression results contrasting wild type and gl3 or gl1 mutants with changes in gene expression over time using inducible versions of GL3 and GL1. This resulted in the identification of a minimal set of genes associated with the differentiation of epidermal cells into trichomes. ChIP-chip experiments, complemented by the targeted examination of factors known to participate in trichome initiation or patterning, identified about 20 novel GL3/GL1 direct targets. In addition to genes involved in the control of gene expression, such as the transcription factors SCL8 and MYC1, we identified SIM (SIAMESE), encoding a cyclin-dependent kinase inhibitor, and RBR1 (RETINOBLASTOMA RELatED1), corresponding to a negative regulator of the cell cycle transcription factor E2F, as GL3/GL1 immediate targets, directly implicating these trichome regulators in the control of the endocycle. The expression of many of the identified GL3/GL1 direct targets was specific to very early stages of trichome initiation, suggesting that they participate in some of the earliest known processes associated with protodermal cell differentiation. By combining this knowledge with the analysis of genes associated with trichome formation, our results reveal the architecture of the top tiers of the hierarchical structure of the regulatory network involved in epidermal cell differentiation and trichome formation
Authors: Liming Lai and Xijin Ge
Collection: Literature

Genes (253):
AT4G38540, LUL1, AT4G28740, HTA7, SRT2, AT1G09250, AT5G37990, AT1G67120, CWLP, SCAMP4, AT1G11410, GASA1, WNK4, AT5G40600, EXL2, AT5G09670, GATA20, DiT2.2, AT2G35155, AT5G50760, AT4G01170, EMB2369, emb2458, HXK3, CLC-A,
RPP13, AT3G22970, AT5G25100, COBL2, XPB1, AT2G20050, AT1G50450, LCAT3, AT1G08750, KLCR2, AT5G52030, HK2, MBD10, GLU1, PDE338, WSIP2, AT3G16120, AT3G46960, AT3G24190, AT1G09230, AT5G40450, AKR2, AT4G35910, AT1G04350, AT3G22750,
KEA2, ARGAH2, AT1G17960, HSFA7A, IDD11, MPK19, AT2G16990, FZL, AT5G50030, VTE1, AT4G19420, WDL1, NAP1;2, AT5G44020, AT2G44140, TI2, WRKY8, AT1G09680, AT3G21300, AT5G13770, PRL, CSLD2, AT1G13670, XPB2, PGIP1,
AT5G67290, AT5G14120, AT1G49500, AT3G07730, ATDUF1, AT4G30620, AT5G45170, AT3G26080, AT3G60370, AT5G48340, GATL7, AT2G24420, DiT1, ABA1, AT4G13505, AT4G39960, NAC6, J11, AT1G75730, CUL1, ECT2, AT3G52390, CFM3B, AIR9, AT5G17900,
BAM5, AT5G13520, AT2G32450, FIM1, CAC3, AT5G06060, AOR, G6PD1, LAZ1, AT1G21140, AT2G01090, ABF3, HON4, DFR, AT3G22104, MUG7, AT1G49380, AT3G04650, AT3G06440, CRR28, AT5G11410, PME31, AMT1;1, UPB1, NUDT11,
TBL16, AT5G12350, PATL1, MYB4, AT2G44420, GTB1, AT2G41890, XTH24, CAT2, ABCG1, FTSH8, OCP3, AT5G23690, FLA13, SUC2, AT2G38370, AT5G54630, AT3G08530, RPP4, AT5G24970, MSH2, AT5G38690, IQD14, BBX27, AT1G70100,
FDH, APG1, AT2G37750, TUA5, PTAC12, AT1G66180, AT2G25510, AT3G07300, FTSH1, PDIL1-5, AT1G63840, AT3G19480, DTX35, AT3G22060, AT4G19400, Hop1, AGP22, AT3G48710, AT1G66100, FMO GS-OX3, AT5G26830, PPC2, iqd2, CT-BMY, PK1B,
AT4G08580, ATB' DELTA, XRN4, AT2G44130, AT3G30300, GBSS1, AT2G39580, AT1G75900, RPL, AT3G11130, ASPGB1, AT4G13800, AT3G13310, HR4, ChlAKR, ALDH11A3, AT5G56910, AT3G60480, G6PD4, AT1G59124, AT1G58807, AT4G32190, BGAL8, AT5G12980, PRP39,
GC6, ABCB21, LACS8, TUA3, AT5G03900, ARGAH1, AT5G46420, NADP-ME4, BPG2, AT5G19850, REV3, AT3G60860, SR45, AT5G53080, APL3, DG1, AT5G06865, AT2G37190, AT4G33660, NAR1, AT5G42310, AT5G19500, PTAC14, AT1G32700, MYB3,
TRANS11, RP1, AT5G59130, PAP1, AT4G22720, AT1G70790, ARFB1A, AT1G19650, AT2G37240, AT5G51140, AT3G26070, EMB2777, AT5G12440, AT1G79600, MSL6, emb1967, AT2G32240, GYRA, DES1, SBI1, AT5G66950, YSL2, AT3G43740, CRS1, LRS1,
AT3G09050, AT4G08850, AT1G65220
